SynGO synapse annotation of Pacsin1
GO-CAM causal activity model. Organism: Rattus norvegicus.
Rationale: Fig.8: "Within dendritic spines, gold particles [for PACSIN1] were found at synaptic and perisynaptic sites, along the extrasynaptic plasma membrane, and associated with intracellular vesicles in lateral domains of the PSD (Fig. 8a). Double-labeling showed NR3A and PACSIN1 immunoparticles colocalizing at the same synaptic specialization (Fig. 8a)." Note: with perisynaptic the authors mean attached to the lateral side of the PSD.. Experimental description: "Rats were perfused with 4% paraformaldehyde and 0.05-0.6%..."

Annotated activities:
1. activity of Pacsin1 [PMID 16617342]
   occurs in: postsynaptic density membrane (part of glutamatergic synapse (part of hippocampal formation)) [PMID 16617342]

Gene products: Pacsin1